Organism: Mus musculus

Receptors in cell-cell communication lists:
Vldlr (Very low-density lipoprotein receptor): listed by Baccin 2020, Cain 2020, ConnectomeDB2025, LIANA mouse consensus, NicheNet v1, OmniPath ligrecextra, Skelly 2018; inferred from the human pair; stimulation; secreted ligand; curators' verdict: correct; PMID 11278667
Lrp1 (Prolow-density lipoprotein receptor-related protein 1): listed by Baccin 2020, Cain 2020, ConnectomeDB2025, LIANA mouse consensus, NicheNet v1, Skelly 2018; inferred from the human pair; secreted ligand; curators' verdict: correct; PMID 8824219
F3 (Tissue factor): listed by Cain 2020, CellTalkDB, LIANA mouse consensus, NicheNet v1, Skelly 2018; predicted; PMID 22197177
Sdc4 (Syndecan-4): listed by Cain 2020, ConnectomeDB2025, LIANA mouse consensus, OmniPath ligrecextra, Skelly 2018; inferred from the human pair; PMID 8621465, 32196115
A0A0R4J088: listed by OmniPath ligrecextra; inhibition; PMID 22197177
A0A0R4J0I9: listed by OmniPath ligrecextra; stimulation; PMID 8824219

Ligand: Tfpi
Protein name: Tissue factor pathway inhibitor